iPC815: Glycolysis/Gluconeogenesis
Organism: Yersinia pestis CO92
20 reactions and 21 genes.

reaction | equation | compartment | EC | gene rule | PMID
ENO: Enolase | D-Glycerate 2-phosphate <-> H2O + Phosphoenolpyruvate | cytosol | 4.2.1.11 | eno | -
PYK: Pyruvate kinase | ADP + H+ + Phosphoenolpyruvate -> ATP + Pyruvate | cytosol | 2.7.1.40 | pykF | -
PDH: Pyruvate dehydrogenase | Coenzyme A + Nicotinamide adenine dinucleotide + Pyruvate -> Acetyl-CoA + CO2 + Nicotinamide adenine dinucleotide - reduced | cytosol | 1.8.1.4, 1.2.1.51, 1.2.4.1, 2.3.1.12 | aceE and aceF and lpdA | -
PPS: Phosphoenolpyruvate synthase | ATP + H2O + Pyruvate -> AMP + 2 H+ + Phosphoenolpyruvate + Phosphate | cytosol | 2.7.9.2 | ppsA | -
HEX1: Hexokinase (D-glucose:ATP) | ATP + D-Glucose -> ADP + D-Glucose 6-phosphate + H+ | cytosol | 2.7.1.1, 2.7.1.2 | glk | -
PGI: Glucose-6-phosphate isomerase | D-Glucose 6-phosphate <-> D-Fructose 6-phosphate | cytosol | 5.3.1.9 | pgi | -
F6PA: Fructose 6-phosphate aldolase | D-Fructose 6-phosphate <-> Dihydroxyacetone + Glyceraldehyde 3-phosphate | cytosol | 4.1.2 | fsa | -
GAPD: Glyceraldehyde-3-phosphate dehydrogenase | Glyceraldehyde 3-phosphate + Nicotinamide adenine dinucleotide + Phosphate <-> 3-Phospho-D-glyceroyl phosphate + H+ + Nicotinamide adenine dinucleotide - reduced | cytosol | 1.2.1.12, 1.2.1.59 | gapA | -
PGK: Phosphoglycerate kinase | 3-Phospho-D-glycerate + ATP <-> 3-Phospho-D-glyceroyl phosphate + ADP | cytosol | 2.7.2.3 | pgk | -
FBA: Fructose-bisphosphate aldolase | D-Fructose 1,6-bisphosphate <-> Dihydroxyacetone phosphate + Glyceraldehyde 3-phosphate | cytosol | 4.1.2.13 | fbaA | -
TPI: Triose-phosphate isomerase | Dihydroxyacetone phosphate <-> Glyceraldehyde 3-phosphate | cytosol | 5.3.1.1 | tpiA | -
PFK: Phosphofructokinase | ATP + D-Fructose 6-phosphate -> ADP + D-Fructose 1,6-bisphosphate + H+ | cytosol | 2.7.1.11 | pfkA | -
FBP: Fructose-bisphosphatase | D-Fructose 1,6-bisphosphate + H2O -> D-Fructose 6-phosphate + Phosphate | cytosol | 3.1.3.11 | fbp | -
PGM: Phosphoglycerate mutase | D-Glycerate 2-phosphate <-> 3-Phospho-D-glycerate | cytosol | 5.4.2.1, 5.4.2.11, 5.4.2.12 | gpmA | -
GLBRAN2: 1,4-alpha-glucan branching enzyme (glycogen -> bglycogen) | Glycogen -> Branching glycogen | cytosol | 2.4.1.18 | glgB | -
GLCP2: Glycogen phosphorylase | Branching glycogen + Phosphate -> D-Glucose 1-phosphate | cytosol | 2.4.1.1 | glgP | -
GLGC: Glucose-1-phosphate adenylyltransferase | ATP + D-Glucose 1-phosphate + H+ -> ADPglucose + Diphosphate | cytosol | 2.7.7.27 | glgC | -
GLCS1: Glycogen synthase (ADPGlc) | ADPglucose -> ADP + Glycogen + H+ | cytosol | 2.4.1.21 | glgA | -
GLCP: Glycogen phosphorylase | Glycogen + Phosphate -> D-Glucose 1-phosphate | cytosol | - | glgP | -
GLDBRAN2: Glycogen debranching enzyme (bglycogen -> glycogen) | Branching glycogen -> Glycogen | cytosol | 2.4.1.18 | glgX | -

Genes: gapA, glgB, glgP, glgA, glgX, glgC, eno, fsa, fbaA, fbp, glk, pgk, aceE, aceF, lpdA, pfkA, pgi, gpmA, ppsA, pykF, tpiA